MNXR167860: reaction in the MetaNetX namespace

Reaction: 1-hexadecanoylglycerone 3-phosphate + (9Z,12Z)-octadecadien-1-ol = hexadecanoate + 1-O-(9Z,12Z)-octadecadienylglycerone 3-phosphate + H(+)
Mass and charge balanced.

The same reaction in each source database:
- Rhea 40703: (9Z,12Z)-octadecadien-1-ol + 1-hexadecanoylglycerone 3-phosphate = 1-O-(9Z,12Z)-octadecadienylglycerone 3-phosphate + hexadecanoate + H(+)
